Candidate Homo sapiens genes, from OCR of the figure and alias matching: USP8, USP43, USP38, USP54, UCHL3

Caption: Mechanisms underlying the loss of primary cilia frequently observed in cancer cells with aberrant RTK. Activation of RTKs deciliates primary cilia through activation of the USP8‐trichoplein‐AurA pathway. Other USPs, such as USP54 and UCHL3, may be involved in the deciliation induced by activation of RTKs. A) The suppression of ciliogenesis stimulates cell proliferation, which is independent of the stimulation of cell proliferation through the Ras‐Raf and PI3K‐AKT cascades. B) Inhibition of deubiquitinases, such as USP8, suppresses the trichoplein‐AurA pathway, resulting in forced ciliation, which can suppress cell proliferation independently of the Ras‐Raf and PI3K‐AKT cascades.
Paper: Primary Cilia as Signaling Hubs in Health and Disease. Yuhei Nishimura, et al. Adv Sci (Weinh). 2019 Jan 9;6(1):1801138. PMC6325590, F8
Pathway figure: Mechanisms underlying the loss of primary cilia frequently observed in cancer cells with aberrant RTK
